Dual specificity mitogen-activated protein kinase kinase 3 (gene MAP2K3, UniProt P46734, HMDBP02743, locus 17q11.2); also called MAP kinase kinase 3, MAPK/ERK kinase 3, MAPKK 3, MEK 3

Organism: Homo sapiens
Type: enzyme
EC: 2.7.12.2
General function: Involved in protein kinase activity
Specific function: Dual specificity kinase. Is activated by cytokines and environmental stress in vivo. Catalyzes the concomitant phosphorylation of a threonine and a tyrosine residue in the MAP kinase p38
Domains: Pkinase (PF00069)

Pathways:
Fc Epsilon Receptor I Signaling in Mast Cells (SMP00358)

Associated metabolites:
Adenosine triphosphate; ADP

Gene Ontology:
Function: protein serine/threonine kinase activity; atp binding; adenyl ribonucleotide binding; adenyl nucleotide binding; purine nucleoside binding; nucleoside binding; kinase activity; transferase activity, transferring phosphorus-containing groups; transferase activity; catalytic activity; binding; protein kinase activity
Process: metabolic process; protein amino acid phosphorylation; cellular metabolic process; phosphorylation; phosphorus metabolic process; phosphate metabolic process

References:
PMID 14702039, PMID 15489334, PMID 19413330, PMID 17344846, PMID 11980910, PMID 16728640, PMID 7839144, PMID 16709866, PMID 8622669, PMID 8900184, PMID 11414763